Type: synthetic organic

Targets:
- fms related receptor tyrosine kinase 3 [FLT3] (inhibitor, inhibition, selective; pIC50 9.4; human; PMID 24532805)
- MER proto-oncogene, tyrosine kinase [MERTK] (inhibitor, inhibition; pIC50 9.0; human; PMID 24532805)

Ligand: denfivontinib